# Anibine
KEGG compound C10127

## Properties
Formula: C11H9NO3
Exact mass: 203.0582
Mol weight: 203.19

## Classification
Phytochemical compounds > Alkaloids > Alkaloids derived from lysine > Piperidine alkaloids

## Cross-references
CAS: 643-91-4
PubChem: 12313
ChEBI: 2729
KNApSAcK: C00002018
J-GLOBAL: J12.510E
